mmu-miR-466h-3p
Mus musculus, miRTarBase

Content: experimentally tested microRNA to target interactions; genes are those of the organism named

Weak evidence from HITS-CLIP, PMID 19536157 (7):
Il17ra, Zxdc, Agpat4, Elovl7, Rap2a, Sema4f, Gdi1

Weak evidence from HITS-CLIP, PMID 21258322 (10):
- Fam168b (family with sequence similarity 168, member B)
- Bsn (bassoon)
- Rnf152 (ring finger protein 152)
- Gxylt1 (glucoside xylosyltransferase 1)
- Fadd (Fas associated via death domain)
- Akap11 (A kinase anchor protein 11)
- Syt15 (synaptotagmin XV)
- Rnf157 (ring finger protein 157)
- Epha5 (Eph receptor A5)
- Ergic2 (ERGIC and golgi 2)

Weak evidence from HITS-CLIP, PMID 23597149 (3):
Atf1, Plcl1, Ppp1r26

Weak evidence from HITS-CLIP, PMID 25083871 (1):
Mtmr12
